Relations of Homo sapiens CEP57 in Comparative Toxicogenomics Database, through Pathway Commons
Gene-to-gene relations here were derived automatically, often by joining two papers through a shared chemical. They need not mean that one gene acts on the other.

CEP57 has its expression controlled by NOG [PMID 27188386]; PIK3CA [PMID 20453058]; TP53 [PMID 19363521, 19946333].
CEP57 has its state changed by ABCB1 [PMID 25728017, 28903495]; ALAD [PMID 16341691, 19515364, 20510440, 28903495, 30025905, 30081045]; ALDH2 [PMID 28212632, 28903495]; BACH1 [PMID 28903495, 36096218]; GCLM [PMID 25728017, 28903495]; GSTT1 [PMID 25728017, 28903495]; HECTD4 [PMID 28212632, 28903495]; MT2A [PMID 22005883, 28903495]; MYL2 [PMID 28212632, 28903495]; SLC11A2 [PMID 25483413, 28903495]; SLC4A7 [PMID 17687451, 28903495]; STIM1 [PMID 24953315, 28903495]; TRPC1 [PMID 24953315, 28903495]; VDR [PMID 19515364, 20692022, 23433214, 28903495].
CEP57 is affected by 17beta-estradiol [PMID 23019147]; 4,4'-sulfonyldiphenol [PMID 31601247]; 5-aza-2'-deoxycytidine [PMID 19363521]; Arsenic Trioxide [PMID 14703492]; CGP 52608 [PMID 28238834]; Enterolactone [PMID 19167446]; FR900359 [PMID 37730182]; Resveratrol [PMID 19167446]; Selenium [PMID 19244175]; Vitamin E [PMID 19244175]; acrolein [PMID 32699268]; aflatoxin B1 [PMID 22100608, 27153756]; all-trans-retinoic acid [PMID 33167477]; alpha-pinene [PMID 32699268]; antimycin A [PMID 33512557]; aristolochic acid A [PMID 33212167]; azoxystrobin [PMID 33512557]; benzo[a]pyrene diol epoxide I [PMID 19150397, 20018196]; bisphenol A [PMID 20678512, 25181051, 33221593]; cadmium dichloride [PMID 26472689]; carbamazepine [PMID 25979313]; cisplatin [PMID 27594783]; cobalt dichloride [PMID 19376846]; coumestrol [PMID 19167446]; cyclosporin A [PMID 20106945, 25562108, 27989131].
CEP57 is affected by diazinon [PMID 22964155]; dicrotophos [PMID 28302478]; dorsomorphin [PMID 27188386]; doxorubicin [PMID 29803840]; ethyl methanesulfonate [PMID 23649840]; fulvestrant [PMID 31601247]; hydrogen peroxide [PMID 18951874]; lead(0) [PMID 28903495]; methyl methanesulfonate [PMID 23649840]; methylparaben [PMID 31745603]; ozone [PMID 32699268]; perfluorooctane-1-sulfonic acid [PMID 27153767]; picoxystrobin [PMID 33512557]; potassium chromate [PMID 22714537]; progesterone [PMID 18070364]; rotenone [PMID 33512557]; silicon dioxide [PMID 25351596]; sunitinib [PMID 31533062]; tert-butyl hydroperoxide [PMID 15336504]; testosterone enanthate [PMID 17440010]; trichostatin A [PMID 26272509, 27188386]; valproic acid [PMID 23179753, 25979313, 27188386, 28001369, 29154799]; volatile organic compound [PMID 32699268]; zoledronic acid [PMID 20977926].
CEP57 is in a complex with RORA.